Organism: Homo sapiens

Steps in order:

Step 1. Activated JAK1 binds RAF1
Inputs: IFNG:IFNGR1:p-JAK1:IFNGR2:p-JAK2 [plasma membrane] + RAF1 [cytosol]
Outputs: IFNG:p-IFNGR1:p-JAK1:IFNGR2:p-JAK2:RAF1 [plasma membrane]
In response to IFNG (interferon-gamma) stimulation, RAF1 forms a complex with JAK1 in a RAS-independent manner (Sakatsume et al. 1998).
Where:
  IFNG:IFNGR1:p-JAK1:IFNGR2:p-JAK2 = complex of IFNG dimer, IFNGR complex with p-JAK
  IFNG dimer = complex of 2 IFNG
  IFNGR complex with p-JAK = complex of 2 IFNGR2:p-JAK2, 2 IFNGR1:p-JAK1
  IFNGR2:p-JAK2 = complex of p-Y1007-JAK2, IFNGR2
  p-Y1007-JAK2: with O4'-phospho-L-tyrosine at 1007
  IFNGR1:p-JAK1 = complex of p-JAK1 {O4'-phospho-L-tyrosine}, IFNGR1
  IFNG:p-IFNGR1:p-JAK1:IFNGR2:p-JAK2:RAF1 = complex of IFNG:p-IFNGR1:p-JAK1:IFNGR2:p-JAK2, RAF1
  IFNG:p-IFNGR1:p-JAK1:IFNGR2:p-JAK2 = complex of IFNG dimer, p-IFNGR1:pJAK1:IFNGR2:p-JAK2
  p-IFNGR1:pJAK1:IFNGR2:p-JAK2 = complex of 2 p-IFNGR1:p-JAK1, 2 IFNGR2:p-JAK2
  p-IFNGR1:p-JAK1 = complex of p-JAK1 {O4'-phospho-L-tyrosine}, p-IFNGR1
  p-IFNGR1: with O4'-phospho-L-tyrosine at 457
Evidence (PubMed): 9446616
Follows, from another pathway: Transphosphorylation of JAK1
Followed by: step 2

Step 2. JAK1-mediated phosphorylation of RAF1
Inputs: ATP [cytosol] + IFNG:p-IFNGR1:p-JAK1:IFNGR2:p-JAK2:RAF1 [plasma membrane]
Outputs: ADP [cytosol] + IFNG:p-IFNGR1:p-JAK1:IFNGR2:p-JAK2:p-Y-RAF1 [plasma membrane]
Catalyst: IFNG:p-IFNGR1:p-JAK1:IFNGR2:p-JAK2:RAF1 [plasma membrane], protein tyrosine kinase activity (active unit: p-JAK1 {O4'-phospho-L-tyrosine}) (EC 2.7.10.2)
In response to IFNG (interferon-gamma) treatment, JAK1 mediates phosphorylation of RAF1 on an unknown tyrosine residue. As there is direct binding between JAK1 and RAF1, and as JAK1 tyrosine kinase activity is necessary, it is plausible that JAK1 is the tyrosine kinase that acts on RAF1, but indirect JAK1-mediated phosphorylation of RAF1 has not been excluded (Sakatsume et al. 1998).
Where:
  IFNG:p-IFNGR1:p-JAK1:IFNGR2:p-JAK2:p-Y-RAF1 = complex of IFNG:p-IFNGR1:p-JAK1:IFNGR2:p-JAK2, p-Y-RAF1
  p-Y-RAF1: with O4'-phospho-L-tyrosine
Evidence (PubMed): 9446616
Followed by: step 3

Step 3. JAK1-activated RAF1 phosphorylates MAPKs
Inputs: MAPKs + 2 ATP
Outputs: 2 ADP + p-ERK dimer
Compartment: cytosol
Catalyst: IFNG:p-IFNGR1:p-JAK1:IFNGR2:p-JAK2:p-Y-RAF1 [plasma membrane], protein kinase activity (active unit: p-Y-RAF1)
RAF1, activated downstream of IFNG (interferon-gamma) in a JAK1-dependent and RAS-independent manner, phosphorylates ERKs: MAPK1 (ERK2) and MAPK3 (ERK1) (Sakatsume et al. 1998). IFNG-mediated activation of ERKs may contribute to transient attenuation of TGF-beta signaling through ERK-mediated phosphorylation of SMAD2 and SMAD3, but a long-term effect depends on IFNG-mediated transcription of SMAD7, an inhibitor of TGF-beta signaling (Ulloa et al. 1999).
Where:
  MAPKs = any of MAPK1, MAPK3
  p-ERK dimer = any of phospho-ERK-1 dimer, p-T185,Y187 MAPK1 dimer
  phospho-ERK-1 dimer = complex of 2 p-T202,Y204-MAPK3
  p-T202,Y204-MAPK3: with O-phospho-L-threonine at 202, O4'-phospho-L-tyrosine at 204
  p-T185,Y187 MAPK1 dimer = complex of 2 p-T185,Y187-MAPK1
  p-T185,Y187-MAPK1: with O-phospho-L-threonine at 185, O4'-phospho-L-tyrosine at 187
Evidence (PubMed): 10067896, 9446616
Leads on, in another pathway, to: JAK2-activated MAPKs phosphorylate YBX1; MAPK1 and MAPK3 phosphorylate SMAD2 and SMAD3

Genes (8): IFNG, IFNGR1, IFNGR2, JAK1, JAK2, MAPK1, MAPK3, RAF1

These steps make up the pathway: IFNG signaling activates MAPKs
Reactome R-HSA-9732724

Part of: Interferon gamma signaling

Interferon-gamma (IFNG) signaling results in transient activation of MAPK1 (ERK2) and MAPK3 (ERK1) (Sakatsume et al. 1998, Ulloa et al. 1999). IFNG-mediated MAPK (ERK) activation is JAK1-dependent and RAS-independent (Sakatsume et al. 1998). It is thought to occur through JAK1-meidated phosphorylation of RAF1 (Sakatsume et al. 1998).
Evidence (PubMed): 10067896, 9446616